Receptor: HAI2
Organism: Arabidopsis thaliana

Ligands in cell-cell communication lists:
- PAP29 (Probable inactive purple acid phosphatase 29): listed by PlantPhoneDB; from interactome2.0